DNA Topoisomerase I Inhibitors: Chemistry, Biology and Interfacial Inhibition
DNA Topoisomerase I Inhibitors: Chemistry, Biology and Interfacial Inhibition. Yves Pommier. Chem Rev. ;109(7):2894-2902. PMC2707511, Figure 6

(A) In normal cells, Top1-DNA covalent complexes can be repaired by redundant mechanisms, which can be divided in two main pathways: i/the Tdp1 hydrolysis pathway (see ), and ii/the 3′-endonuclease pathway (see ). (B) Cancer cells might be more dependent on the Tdp1 pathway as a result of mutations and inactivation of DNA checkpoints (BRCA1, Chk2…). The expected effect of combining a Tdp1 inhibitor with a Top1 inhibitor would be an increase in the therapeutic index of the Top1 inhibitor as the Tdp1 inhibitor would sensitize preferentially the cancer cells.

Text mining of the figure suggests these Homo sapiens genes: TDP1, ERCC1, EME1, MUS81, MRE11, RAD50, BRCA1, MDC1
